Automatic matches of the figure's words to Homo sapiens gene names (unchecked): SIRT2, APC, GSK3B

Caption: Molecular modulation of peripheral myelination by the Sirt2/Par-3/aPKC pathway. (A) Schematic graphs summarizing the progression of Sirt2 expression, Par-3 acetylation, and phospho-aPKC levels during developmental myelination and remyelination after nerve injury in adult mice. (B) Model based on the profiles shown in A illustrating how decreases in Par-3 acetylation due to elevated Sirt2 levels result in aPKC inactivation and effects on downstream targets that control myelin assembly in SCs. Such targets include other polarity proteins (e.g., such as Par-1, Lgl, and Crb), signaling molecules, and cytoskeletal regulatory proteins (e.g., GSK3β and APC); see for details.
Paper: Sir-two-homolog 2 (Sirt2) modulates peripheral myelination through polarity protein Par-3/atypical protein kinase C (aPKC) signaling. Bogdan Beirowski, et al. Proc Natl Acad Sci U S A. 2011 Oct 25;108(43):E952-E961. PMC3203793, F6
Pathway figure: Molecular modulation of peripheral myelination by the Sirt2/Par-3/aPKC pathway
